Relations of Homo sapiens STRN in Comparative Toxicogenomics Database, through Pathway Commons
This database curates links between chemicals and genes. Its gene-to-gene pairs are inferred by rule, often only because both genes are linked to the same chemical, so the cited papers may not show a direct effect.

STRN has its expression controlled by NOG [PMID 27188386].
STRN has its state changed by AQP7 [PMID 11972053, 32406909]; AQP9 [PMID 11972053, 19341753, 32406909]; AS3MT [PMID 28537708, 32406909]; CTSL [PMID 23968587, 32406909]; GSTO1 [PMID 16930657, 32406909]; PNP [PMID 12928150, 19248796, 32406909]; SLCO1B1 [PMID 16479312, 32406909].
STRN is affected by (-)-epigallocatechin 3-gallate [PMID 22079256]; 2,4-dibromophenyl 2,4,6-tribromophenyl ether [PMID 31675489]; CGP 52608 [PMID 28238834]; FR900359 [PMID 37730182]; N(alpha)-methyl-L-tryptophan [PMID 31054353]; Resveratrol [PMID 23557933]; Vitamin E [PMID 19244175]; aflatoxin B1 [PMID 27153756]; all-trans-retinoic acid [PMID 23724009]; aristolochic acid A [PMID 33212167]; arsenite(3-) [PMID 32406909]; atrazine [PMID 22378314]; bisphenol A [PMID 37567409]; caffeine [PMID 35688186]; coumarin [PMID 35688186]; cyclosporin A [PMID 20106945, 25562108]; dorsomorphin [PMID 27188386]; doxorubicin [PMID 29803840]; entinostat [PMID 26272509]; hydrogen peroxide [PMID 18951874]; ivermectin [PMID 32959892]; methyl methanesulfonate [PMID 23649840]; methylarsonous acid [PMID 23487506]; methylmercury chloride [PMID 28001369]; paracetamol [PMID 22230336].
STRN is affected by phenylmercury acetate [PMID 26272509, 27188386]; potassium chromate [PMID 22079256]; trichostatin A [PMID 24935251]; urethane [PMID 28818685]; valproic acid [PMID 28001369, 29154799].
STRN is in a complex with G3BP1; RORA.